MNXR101952: Ammonium transport out via K+ antiport

Reaction: NH4(+) [side 1] + K(+) [side 2] = NH4(+) [side 2] + K(+) [side 1]
Mass and charge balanced. Transport between compartments.

The same reaction in each source database:
- BiGG NH4t4 (Ammonium transport out via K+ antiport): Ammonium [cytosol] + Potassium [extracellular] = Potassium [cytosol] + Ammonium [extracellular]
- BiGG NH4t4pp (Ammonium transport out via K+ antiport (periplasm)): Ammonium [cytosol] + Potassium [periplasm] = Potassium [cytosol] + Ammonium [periplasm]
- ModelSEED rxn10868 (ammonium transport out via K+ antiport; NH4t4): NH3 [outside] + K+ [inside] = NH3 [inside] + K+ [outside]
- VMH NH4t4: potassium [cytosol] + Ammonium [extracellular] => Ammonium [cytosol] + potassium [extracellular]
